Enzyme: L-arginine---[L-arginyl-carrier protein] ligase
EC 6.2.1.63
Class: Ligases > Forming carbon-sulfur bonds > Acid-thiol ligases
Systematic name: L-arginine:[L-arginyl-carrier protein] ligase (AMP-forming)
Also called: vabF (gene name)

Reaction
ATP + L-arginine + holo-[L-arginyl-carrier protein] = AMP + diphosphate + L-arginyl-[L-arginyl-carrier protein] (overall reaction)
(1a) ATP + L-arginine = diphosphate + (L-arginyl)adenylate
(1b) (L-arginyl)adenylate + holo-[L-arginyl-carrier protein] = AMP + L-arginyl-[L-arginyl-carrier protein]

Reactions in KEGG
L-Arginine + Peptidyl-carrier protein + ATP <=> L-Arginyl-[pcp] + AMP + Diphosphate (R12573)
(L-Arginyl)adenylate + Peptidyl-carrier protein <=> AMP + L-Arginyl-[pcp] (R12574)
ATP + L-Arginine <=> Diphosphate + (L-Arginyl)adenylate (R12572)

Substrates
ATP; L-arginine; holo-[L-arginyl-carrier protein]; (L-arginyl)adenylate

Products
AMP; diphosphate; L-arginyl-[L-arginyl-carrier protein]; (L-arginyl)adenylate

Comment
The adenylation domain of the enzyme catalyses the activation of L-arginine to (L-arginyl)adenylate, followed by the transfer of the activated compound to the free thiol of a phosphopantetheine arm of a peptidyl-carrier protein domain. The peptidyl-carrier protein domain may be part of the same protein, or of a different protein. This activity is often found as part of a larger non-ribosomal peptide synthase.

Orthologs
L-arginine---[L-arginyl-carrier protein] ligase (vabF, K24101)

History
EC 6.2.1.63 created 2020

References
Balado M et al. A gene cluster involved in the biosynthesis of vanchrobactin, a chromosome-encoded siderophore produced by Vibrio anguillarum. Microbiology 152:3517-3528 (2006) PMID:17159203
